MNXR193833: ABC-type glutathione-S-conjugate transporter

Reaction: arsenic-phytochelatin 3 [side 1] + H(+) [side 2] + ADP [side 2] + phosphate [side 2] = arsenic-phytochelatin 3 [side 2] + ATP [side 2] + H2O [side 2]
Mass and charge balanced. Transport between compartments.
Compounds:
- arsenic-phytochelatin 3 (MNXM1132862; metacycM:CPD-24349), C26H35AsN7O14S3, charge -3, SMILES [NH3+][C@@H](CCC(=O)N[C@H]1CS[As]2SC[C@H](NC(=O)CC[C@@H](C(=O)[O-])NC1=O)C(=O)N[C@@H](C(=O)[O-])CCC(=O)N[C@@H](C(=O)NCC(=O)[O-])CS2)C(=O)[O-]
- H(+) (MNXM1; mnx:PROTON), H, charge 1, SMILES [H+]
- ADP (MNXM40333; chebi:456216), C10H12N5O10P2, charge -3, SMILES NC1=NC=NC2=C1N=CN2[C@@H]1O[C@H](COP(=O)([O-])OP(=O)([O-])[O-])[C@@H](O)[C@H]1O
- phosphate (MNXM9; chebi:43474), HO4P, charge -2, SMILES [H]OP(=O)([O-])[O-]
- ATP (MNXM3; chebi:30616), C10H12N5O13P3, charge -4, SMILES NC1=NC=NC2=C1N=CN2[C@@H]1O[C@H](COP(=O)([O-])OP(=O)([O-])OP(=O)([O-])[O-])[C@@H](O)[C@H]1O
- H2O (WATER; mnx:WATER), H2O, charge 0, SMILES [H]O[H]
EC numbers: 7.6.2.3 (ABC-type glutathione-S-conjugate transporter)

The same reaction in each source database:
- MetaCyc RXN-22341: ATP [inside] + arsenic-phytochelatin 3 [inside] + H2O [inside] => ADP [inside] + arsenic-phytochelatin 3 [outside] + phosphate [inside] + H+ [inside]
